Pathway: D-ribose degradation
Organism: Enterococcus faecalis (strain ATCC 700802 / V583)

Class: Carbohydrate metabolism

Sub-pathway: D-ribose 5-phosphate from beta-D-ribopyranose
Step 1 of 2: D-ribose pyranase, gene rbsD (EF_2960), UniProt Q82ZT7, EC 5.4.99.62
  beta-D-ribopyranose = beta-D-ribofuranose [RHEA:25432]
  Location: Cytoplasm
  Evidence for the pathway: by sequence model
